sch210971 and sch210972 biosynthesis (MetaCyc pathway; reactions matched in BKMS-react)

1. 4-hydroxy-4-methyl-L-glutamate + ATP + H+ + malonyl-CoA + NADPH + S-adenosyl-L-methionine = Dieckmann product 2 + AMP + CO2 + coenzyme A + diphosphate + H2O + NADP+ + S-adenosyl-L-homocysteine
   enzyme:  (EC 2.3.1)
   note: natural substrates, generic
   ids: MetaCyc RXN-16959
2. Dieckmann product 2 = sch210971
   enzyme:  (EC 5.5.1)
   note: natural substrates, generic
   ids: MetaCyc RXN-16961
3. Dieckmann product 2 = sch210972
   enzyme:  (EC 5.5.1)
   note: natural substrates, generic
   ids: MetaCyc RXN-16962
Gene names in square brackets are Swiss-Prot proteins with that EC number.